CDC5L
Organism: Homo sapiens

Complexes listed under this subunit:
1. HT_DM_Cluster227: PLRG1, BCAS2, CDC5L [Compleat; PMID 22036573]
2. CDC5L: PLRG1, BCAS2, HSPA8, GCN1, CDC5L, CWC15, PRPF19 [Compleat; PMID 15175653, 11101529]
3. CDC5L core complex: PLRG1, BCAS2, HSPA8, GCN1, CDC5L, PRPF19 [CORUM, Compleat; PMID 11101529]
4. Prp19-associated complex: SYF2, CDC5L, CRNKL1, XAB2, ISY1 x2, PRPF19 [Compleat; PMID 11842115]
5. PLRG1, CDC40, BUD31, MFAP1, SNW1, EFTUD2, PRPF8, PRPF38A, ZMAT2, CDC5L, UBL5, RBM22, CWC15 [PDB; PDB:7aav]
6. KIN, SF3B1, SF3A3, SF3B2, SF3B3, SF3B4, SF3A2, PHF5A, SRRM1, SNIP1, CDC5L, SF3B5, RBMX2, SF3B6 [PDB; PDB:7abh]
7. PLRG1, CDC40, BUD31, SNW1, FRG1, EFTUD2, PRPF8, CIRSR, DHX38, SNRNP40, CDC5L, YJU2, CRNKL1, CWC22, RBM22, WDR70, CWC25, CWC15, ISY1, SRRM2, PPIL1 [PDB; PDB:6zym]
8. SNW1 complex: SNRNP200, UBR5, TUBB, HSPA5, PFKL, SFPQ, EEF1G, MATR3, MSH2, EEF1A1, HNRNPU, SNW1, EFTUD2, DDB1, PRPF8, CDC5L, DDX23, ABCF2 [CORUM, Compleat; PMID 12840015]
9. RNF113A, PLRG1, CDC40, SF3B1, BUD31, SF3B2, SNW1, EFTUD2, SF3B3, SF3A2, PRPF8, CWC27, PHF5A, SRRM1, CDC5L, BUD13, SF3B5, CRNKL1, RBM22, CWC15, SRRM2, RBMX2, SF3B6, PPIL1 [PDB; PDB:6ff4]
10. PRP19-CDC5L: PLRG1, BCAS2, HSPA8, CTNNBL1, CDC5L, CWC15, PRPF19 x4 [Compleat, ComplexPortal, SIGNOR; PMID 15175653, 26130721, 29361316, 23742842, 14755292, 20176811, 26381213, 19941820, 20659013, 22639636]
11. RNF113A, PLRG1, DHX16, SF3B1, SNRPB, BUD31, SNRPE, SNRPF, SNRPG, SNRPD1, SNRPD2, SNRPD3, SF3A3, PPIL2, SF3B2, SNW1, EFTUD2, SF3B3, SF3B4, SF3A2, PRPF8, PHF5A, PPIL4, GPKOW, CDC5L, BUD13, SF3B5, CRNKL1, CWC22, RBM22, CWC15, SRRM2, PPIL1 [PDB; PDB:7qtt]
12. DHX15, PLRG1, AQR, CDC40, BCAS2, SYF2, SNRPB, BUD31, SNRPE, SNRPF, SNRPG, SNRPD1, SNRPD2, SNRPD3, SNW1, EFTUD2, CWF19L2, CWF19L1, SDE2, PRPF8, CCDC12, ESS2, SNRNP40, CDC5L, CRNKL1, XAB2, RBM22, CWC15, TFIP11, ISY1, PRPF19 x4, PPIL1, PAXBP1 [PDB; PDB:8ro2]
13. CDC5L complex: SFI1, PPM1D, PLRG1, SF3B1, BCAS2, SNRPA, SNRPA1, HSPA8, TOP2A, TCF4, SFPQ, RBMX, PPP1CA, SNRPD1, SNRPD2, SNRPD3, PRKDC, SRSF2, SRSF1, ILF2, SF3B2, DYNC1H1, SF3B4, BZW1, SRRM1, GCN1, CDC5L, CWC15, PRPF19, SCAF8 [CORUM, Compleat; PMID 11101529]
14. PLRG1, AQR, CDC40, BCAS2, SYF2, SNRPB2, SNRPA1, SNRPB x2, EIF4A3, BUD31, SNRPE x2, SNRPF x2, SNRPG x2, SNRPD1 x2, SNRPD2 x2, SNRPD3 x2, SNW1, DHX8, EFTUD2, PRPF8, SNRNP40, CDC5L, CRNKL1, CWC22, XAB2, RBM22, CWC15, PRPF19 x4, PPIE, SRRM2, PPIL1 [PDB; PDB:5mqf]
15. AQR, CDC40, SNRNP200, BCAS2, SYF2, SNRPB2, SNRPA1, SNRPB x2, EIF4A3, MAGOH, SNRPE x2, SNRPF x2, SNRPG x2, SNRPD1 x2, SNRPD2 x2, SNRPD3 x2, SNW1, FRG1, PRPF8, DHX38, PPWD1, CDC5L, YJU2, CRNKL1, CWC22, XAB2, RBM22, WDR70, ISY1, PRPF19 x4, PPIE, SRRM2, RBM8A [PDB; PDB:7a5p]
16. RNF113A, PLRG1, DHX16, SF3B1, SNRNP200, SNRPB2, SNRPA1, SNRPB x2, SNRPE x2, SNRPF x2, SNRPG x2, SNRPD1 x2, SNRPD2 x2, SNRPD3 x2, SF3A3, SF3B2, SNW1, EFTUD2, SF3B3, SF3B4, SF3A2, SF3A1, PRPF8, CWC27, PHF5A, SNIP1, SNRNP40, CDC5L, BUD13, SF3B5, CRNKL1, CWC22, CWC15, RBMX2, SF3B6 [PDB; PDB:5z58]
17. CASC3, PLRG1, AQR, CDC40, SNRNP200, BCAS2, SLU7, SYF2, SNRPB2, SNRPA1, SNRPB x2, EIF4A3, BUD31, SNRPE x2, SNRPF x2, SNRPG x2, SNRPD1 x2, SNRPD2 x2, SNRPD3 x2, SNW1, DHX8, EFTUD2, PRPF8, MAGOHB, SNRNP40, CDC5L, CRNKL1, PRKRIP1, CWC22, XAB2, RBM22, CWC15, PRPF19 x4, SRRM2, PPIL1, RBM8A [PDB; PDB:5xjc]
18. CASC3, PLRG1, AQR, CDC40, SNRNP200, BCAS2, SLU7, SYF2, SNRPB2, SNRPA1, SNRPB x2, EIF4A3, BUD31, SNRPE x2, SNRPF x2, SNRPG x2, SNRPD1 x2, SNRPD2 x2, SNRPD3 x2, SNW1, DHX8, EFTUD2, PRPF8, MAGOHB, SNRNP40, CDC5L, CRNKL1, PRKRIP1, CWC22, XAB2, RBM22, CWC15, PRPF19 x4, PPIE, SRRM2, PPIL1, RBM8A [PDB; PDB:6icz]
19. RNF113A, PLRG1, DHX16, SF3B1, SNRNP200, SNRPB x2, SNRPE x2, SNRPF x2, SNRPG x2, SNRPD1 x2, SNRPD2 x2, SNRPD3 x2, PPIL2, SF3B2, SNW1, EFTUD2, SF3B3, SF3B4, RBM48, PRPF8, CWC27, PHF5A, SRRM1, SNIP1, GPKOW, SNRNP40, CDC5L, BUD13, SCNM1, SF3B5, CRNKL1, ARMC7, CWC22, CWC15, CRIPT, SRRM2, RBMX2, SF3B6 [PDB; PDB:7dvq]
20. PLRG1, AQR, KIN, SF3B1, SNRNP200, SNRPB2, SNRPA1, SNRPB x2, BUD31, SNRPE x2, SNRPF x2, SNRPG x2, SNRPD1 x2, SNRPD2 x2, SNRPD3 x2, SF3A3, PPIL2, SF3B2, SNW1, EFTUD2, SF3B3, SF3B4, SF3A2, SF3A1, PRPF8, PHF5A, SRRM1, SNIP1, SNRNP40, CDC5L, BUD13, SF3B5, CRNKL1, XAB2, RBM22, CWC15, PPIE, RBMX2, SF3B6 [PDB; PDB:8i0p]
21. PLRG1, AQR, CDC40, SNRNP200, BCAS2, SLU7, SYF2, SNRPB2, SNRPA1, SNRPB x2, EIF4A3, BUD31, SNRPE x2, SNRPF x2, SNRPG x2, SNRPD1 x2, SNRPD2 x2, SNRPD3 x2, SNW1, DHX8, EFTUD2, SDE2, PRPF8, NKAP, CACTIN, MAGOHB, SNRNP40, CDC5L, CRNKL1, PRKRIP1, CWC22, XAB2, RBM22, CWC15, PRPF19 x4, SRRM2, PPIL1, FAM32A, RBM8A [PDB; PDB:6qdv]
22. CASC3, PLRG1, AQR, CDC40, SNRNP200, BCAS2, SYF2, SNRPB2, SNRPA1, SNRPB x2, EIF4A3, BUD31, SNRPE x2, SNRPF x2, SNRPG x2, SNRPD1 x2, SNRPD2 x2, SNRPD3 x2, PPIG, SNW1, EFTUD2, PRPF8, DHX38, MAGOHB, PPWD1, SNRNP40, CDC5L, YJU2, CRNKL1, CWC22, XAB2, RBM22, CWC25, CWC15, ISY1, PRPF19 x4, PPIE, SRRM2, PPIL1, RBM8A [PDB; PDB:5yzg]
23. CASC3, PLRG1, AQR, CDC40, SNRNP200, BCAS2, SYF2, SNRPB2, SNRPA1, SNRPB x2, EIF4A3, BUD31, MAGOH, SNRPE x2, SNRPF x2, SNRPG x2, SNRPD1 x2, SNRPD2 x2, SNRPD3 x2, SNW1, FRG1, EFTUD2, PRPF8, CIRSR, DHX38, PPWD1, SNRNP40, CDC5L, YJU2, CRNKL1, CWC22, XAB2, RBM22, WDR70, CWC25, CWC15, ISY1, PRPF19 x4, PPIE, SRRM2, PPIL1, RBM8A [PDB; PDB:8i0w]
24. PLRG1, DHX16, AQR, CDC40, SF3B1, SNRNP200, BCAS2, SNRPB2, SNRPA1, SNRPB x2, BUD31, SNRPE x2, SNRPF x2, SNRPG x2, SNRPD1 x2, SNRPD2 x2, SNRPD3 x2, SF3A3, SF3B2, EFTUD2, SF3B3, SF3B4, SF3A2, SF3A1, PRPF8, PHF5A, SNIP1, SNRNP40, CDC5L, BUD13, SF3B5, CRNKL1, CWC22, XAB2, RBM22, CWC15, PRPF19 x4, PPIE, SRRM2, RBMX2, SF3B6, PPIL1 [PDB; PDB:5z57]
25. RNF113A, PLRG1, DHX16, AQR, SF3B1, SNRNP200, SNRPB2, SNRPA1, SNRPB x2, BUD31, SNRPE x2, SNRPF x2, SNRPG x2, SNRPD1 x2, SNRPD2 x2, SNRPD3 x2, SF3A3, PPIL2, SF3B2, SNW1, EFTUD2, SF3B3, SF3B4, SF3A2, SF3A1, PRPF8, CWC27, PHF5A, SRRM1, SNIP1, SNRNP40, CDC5L, BUD13, SF3B5, CRNKL1, CWC22, XAB2, RBM22, CWC15, PPIE, SRRM2, RBMX2, SF3B6 [PDB; PDB:8i0r]
26. RNF113A, PLRG1, DHX16, AQR, CDC40, SF3B1, SNRNP200, BCAS2, SNRPB2, SNRPA1, SNRPB x2, BUD31, SNRPE x2, SNRPF x2, SNRPG x2, SNRPD1 x2, SNRPD2 x2, SNRPD3 x2, SF3A3, SF3B2, EFTUD2, SF3B3, SF3B4, SF3A2, SF3A1, PRPF8, CWC27, PHF5A, SNIP1, SNRNP40, CDC5L, BUD13, SF3B5, CRNKL1, CWC22, XAB2, RBM22, CWC15, PRPF19 x4, PPIE, SRRM2, RBMX2, SF3B6, PPIL1 [PDB; PDB:5z56]
27. PLRG1, AQR, CDC40, KIN, SF3B1, SNRNP200, SNRPB2, SNRPA1, SNRPB x2, BUD31, MFAP1, SNRPE x2, SNRPF x2, SNRPG x2, SNRPD1 x2, SNRPD2 x2, SNRPD3 x2, SF3A3, PPIL2, SF3B2, SNW1, EFTUD2, SF3B3, SF3B4, SF3A2, SF3A1, PRPF8, PHF5A, SRRM1, PRPF38A, SNIP1, CTNNBL1, SNRNP40, ZMAT2, CDC5L, BUD13, SF3B5, CRNKL1, UBL5, XAB2, RBM22, CWC15, PPIE, RBMX2, SF3B6 [PDB; PDB:7abi]
28. RNF113A, PLRG1, DHX16, AQR, CDC40, SF3B1, SNRNP200, BCAS2, SNRPB2, SNRPA1, SNRPB x2, BUD31, SNRPE x2, SNRPF x2, SNRPG x2, SNRPD1 x2, SNRPD2 x2, SNRPD3 x2, SF3A3, PPIL2, SF3B2, SNW1, EFTUD2, SF3B3, SF3B4, SF3A2, SF3A1, PRPF8, PHF5A, PPIL4, GPKOW, SNRNP40, CDC5L, BUD13, SF3B5, CRNKL1, CWC22, XAB2, RBM22, CWC15, ISY1, PRPF19 x4, PPIE, SRRM2, PPIL1 [PDB; PDB:8ch6]
29. TCERG1, PLRG1, SF3B1, SNRNP200, LSM8, SNRPB2, SNRPA1, SNRPB x2, BUD31, NCBP2, MFAP1, SNRPE x2, SNRPF x2, SNRPG x2, LSM3, LSM6, SNRPD1 x2, SNRPD2 x2, SNRPD3 x2, SRSF1, NCBP1, SF3A3, SF3B2, SNW1, EFTUD2, SF3B3, SF3B4, SF3A2, SF3A1, PRPF8, PHF5A, SRRM1, PRPF38A, SNIP1, SNRNP40, ZMAT2, CDC5L, SF3B5, UBL5, RBM22, CWC15, LSM7, WBP11, LSM2, SF3B6, LSM5, LSM4 [PDB; PDB:7abg]
30. RNF113A, PLRG1, DHX16, AQR, CDC40, SF3B1, SNRNP200, BCAS2, SNRPB2, SNRPA1, SNRPB x2, BUD31, SNRPE x2, SNRPF x2, SNRPG x2, SNRPD1 x2, SNRPD2 x2, SNRPD3 x2, SF3A3, SF3B2, SNW1, EFTUD2, SF3B3, SF3A2, SF3A1, PRPF8, CWC27, PHF5A, SRRM1, SNIP1, SNRNP40, CDC5L, BUD13, SF3B5, CRNKL1, CWC22, XAB2, RBM22, CWC15, ISY1, PRPF19 x4, PPIE, SRRM2, RBMX2, SF3B6 x2, PPIL1 [PDB; PDB:6ff7]
31. PLRG1, AQR, CDC40, SNRNP200, BCAS2, SLU7, SYF2, SNRPB2, SNRPA1, SNRPB x2, EIF4A3, BUD31, MAGOH, SNRPE x2, SNRPF x2, SNRPG x2, SNRPD1 x2, SNRPD2 x2, SNRPD3 x2, SNW1, FAM50A, DHX8, EFTUD2, SDE2, PRPF8, NKAP, CACTIN, ESS2, SNRNP40, CDC5L, CRNKL1, PPIL3, STEEP1, PRKRIP1, CWC22, XAB2, RBM22, C9orf78, CWC15, DDX41, ISY1, PRPF19 x4, PPIE, SRRM2, NOSIP, PPIL1, FAM32A, RBM8A [PDB; PDB:8c6j]
32. PLRG1, AQR, CDC40, SNRNP200, BCAS2, SLU7, SYF2, SNRPB2, SNRPA1, SNRPB x2, EIF4A3, BUD31, MAGOH, SNRPE x2, SNRPF x2, SNRPG x2, SNRPD1 x2, SNRPD2 x2, SNRPD3 x2, SNW1, FAM50A, DHX8, EFTUD2, SDE2, PRPF8, NKAP, CCDC12, CACTIN, PPWD1, ESS2, SNRNP40, CDC5L, CRNKL1, STEEP1, PRKRIP1, CWC22, XAB2, RBM22, C9orf78, CWC15, ISY1, PRPF19 x4, PPIE, SRRM2, NOSIP, PPIL1, FAM32A, RBM8A [PDB; PDB:9fmd]
33. Intron Lariat Spliceosome, type 1 complex: PLRG1, AQR, CDC40, BCAS2, SYF2, SNRPB2, SNRPA1, SNRPB x2, BUD31, SNRPE x2, SNRPF x2, SNRPG x2, SNRPD1 x2, SNRPD2 x2, SNRPD3 x2, SNW1, EFTUD2, CWF19L2, PRPF8, SNRNP40, CDC5L, CRNKL1, XAB2, RBM22, CWC15, PRPF19 x4, PPIE, PPIL1 [ComplexPortal, PDB; PMID 18175334, 30728453, 38658629, 35705093, 30315277, 14755292, 31476650, 39068178; PDB:6ID0, PDB:6id0]
34. Intron Lariat Spliceosome, type 2 complex: DHX15, PLRG1, AQR, CDC40, BCAS2, SYF2, SNRPB2, SNRPA1, SNRPB x2, BUD31, SNRPE x2, SNRPF x2, SNRPG x2, SNRPD1 x2, SNRPD2 x2, SNRPD3 x2, SNW1, EFTUD2, CWF19L2, PRPF8, SNRNP40, CDC5L, CRNKL1, XAB2, RBM22, CWC15, PRPF19 x4, PPIE, PPIL1 [ComplexPortal, PDB; PMID 18175334, 30728453, 38658629, 35705093, 30315277, 14755292, 31476650, 39068178; PDB:6id1, PDB:6ID1]
35. Major Post-catalytic P Spliceosome complex: CASC3, PLRG1, AQR, CDC40, SNRNP200, BCAS2, SLU7, SYF2, SNRPB2, SNRPA1, SNRPB x2, EIF4A3, BUD31, MAGOH, SNRPE x2, SNRPF x2, SNRPG x2, SNRPD1 x2, SNRPD2 x2, SNRPD3 x2, SNW1, DHX8, EFTUD2, PRPF8, SNRNP40, CDC5L, CRNKL1, PRKRIP1, CWC22, XAB2, RBM22, CWC15, PRPF19 x4, PPIE, SRRM2, PPIL1, RBM8A [ComplexPortal; PMID 30728453, 38658629, 35705093, 30315277, 14755292, 31476650, 39068178; PDB:6ICZ]
36. Major Spliceosomal Pre-C*-I complex: CASC3, PLRG1, AQR, CDC40, BCAS2, SYF2, SNRPB2, SNRPA1, SNRPB x2, EIF4A3, BUD31, MAGOH, SNRPE x2, SNRPF x2, SNRPG x2, SNRPD1 x2, SNRPD2 x2, SNRPD3 x2, SNW1, DHX8, EFTUD2, PRPF8, SNRNP40, CDC5L, CRNKL1, PSME3IP1, CWC22, XAB2, RBM22, CWC15, PRPF19 x4, PPIE, SRRM2, PPIL1, RBM8A [ComplexPortal, PDB; PMID 38658629, 35705093, 29360106, 36526860, 29361316, 30315277, 14755292, 31476650, 39068178; PDB:7W59, PDB:7w59]
37. Major Spliceosomal C* complex: CASC3, PLRG1, AQR, CDC40, SNRNP200, BCAS2, SLU7, SYF2, SNRPB2, SNRPA1, SNRPB x2, EIF4A3, BUD31, MAGOH, SNRPE x2, SNRPF x2, SNRPG x2, SNRPD1 x2, SNRPD2 x2, SNRPD3 x2, SNW1, DHX8, EFTUD2, PRPF8, NKAP, CACTIN, SNRNP40, CDC5L, CRNKL1, PRKRIP1, CWC22, XAB2, RBM22, CWC15, PRPF19 x4, PPIE, SRRM2, PPIL1, FAM32A, RBM8A [ComplexPortal, PDB; PMID 38658629, 35705093, 30315277, 14755292, 31476650, 39068178; PDB:7W5B, PDB:7w5b]
38. Major Spliceosomal Post-B-act complex: PLRG1, DHX16, AQR, CDC40, SF3B1, BCAS2, SYF2, SNRPB2, SNRPA1, SNRPB x2, BUD31, SNRPE x2, SNRPF x2, SNRPG x2, SNRPD1 x2, SNRPD2 x2, SNRPD3 x2, SF3B2, SNW1, EFTUD2, SF3B3, SF3B4, PRPF8, PHF5A, PPIL4, SNRNP40, CDC5L, SF3B5, CRNKL1, CWC22, XAB2, RBM22, CWC15, PRPF19 x4, PPIE, SRRM2, PPIL1 [ComplexPortal, PDB; PMID 38658629, 29360106, 36526860, 29361316, 30315277, 14755292, 31476650, 39068178; PDB:8I0V, PDB:8i0v]
39. Major Spliceosomal B-act-IV complex: RNF113A, PLRG1, DHX16, AQR, CDC40, SF3B1, BCAS2, SYF2, SNRPB2, SNRPA1, SNRPB x2, BUD31, SNRPE x2, SNRPF x2, SNRPG x2, SNRPD1 x2, SNRPD2 x2, SNRPD3 x2, SF3A3, SF3B2, SNW1, EFTUD2, SF3B3, SF3B4, PRPF8, PHF5A, PPIL4, SNRNP40, CDC5L, SF3B5, CRNKL1, CWC22, XAB2, RBM22, CWC15, PRPF19 x4, PPIE, SRRM2, PPIL1 [ComplexPortal, PDB; PMID 38658629, 29360106, 36526860, 29361316, 30315277, 14755292, 31476650, 39068178; PDB:8i0u, PDB:8I0U]
40. Major Spliceosomal B-act-II complex: RNF113A, PLRG1, DHX16, AQR, SF3B1, SNRNP200, SNRPB2, SNRPA1, SNRPB x2, BUD31, SNRPE x2, SNRPF x2, SNRPG x2, SNRPD1 x2, SNRPD2 x2, SNRPD3 x2, SF3A3, PPIL2, SF3B2, SNW1, EFTUD2, SF3B3, SF3B4, SF3A2 x2, SF3A1, PRPF8, PHF5A, PPIL4, SNRNP40, CDC5L, SF3B5, CRNKL1, CWC22, XAB2, RBM22, CWC15, PPIE, SRRM2, PPIL1 [ComplexPortal, PDB; PMID 38658629, 29360106, 36526860, 29361316, 30315277, 14755292, 31476650, 39068178; PDB:8i0s, PDB:8I0S]
41. Major Spliceosomal Pre-C*-II complex: CASC3, PLRG1, AQR, CDC40, BCAS2, SLU7, SYF2, SNRPB2, SNRPA1, SNRPB x2, EIF4A3, BUD31, MAGOH, SNRPE x2, SNRPF x2, SNRPG x2, SNRPD1 x2, SNRPD2 x2, SNRPD3 x2, SNW1, DHX8, EFTUD2, PRPF8, CACTIN, SNRNP40, CDC5L, CRNKL1, PSME3IP1, PRKRIP1, CWC22, XAB2, RBM22, CWC15, PRPF19 x4, PPIE, SRRM2, PPIL1, FAM32A, RBM8A [ComplexPortal, PDB; PMID 38658629, 35705093, 29360106, 36526860, 29361316, 30315277, 14755292, 31476650, 39068178; PDB:7W5A, PDB:7w5a]
42. Major Spliceosomal B-act-III complex: RNF113A, PLRG1, DHX16, AQR, CDC40, SF3B1, SNRNP200, BCAS2, SNRPB2, SNRPA1, SNRPB x2, BUD31, SNRPE x2, SNRPF x2, SNRPG x2, SNRPD1 x2, SNRPD2 x2, SNRPD3 x2, SF3A3, PPIL2, SF3B2, SNW1, EFTUD2, SF3B3, SF3B4, SF3A2 x2, SF3A1, PRPF8, PHF5A, PPIL4, SNRNP40, CDC5L, SF3B5, CRNKL1, CWC22, XAB2, RBM22, CWC15, PRPF19 x4, PPIE, SRRM2, PPIL1 [ComplexPortal, PDB; PMID 38658629, 29360106, 36526860, 29361316, 30315277, 14755292, 31476650, 39068178; PDB:8I0T, PDB:8i0t]
43. C complex spliceosome: SART1, HNRNPR, PLRG1, AQR, SYNCRIP, CDC40, SF3B1, SNRNP200, PRPF6, SLU7, SYF2, HNRNPC, SNRPB2, HNRNPA1, SNRPA1, PABPC1, SNRPB, DDX5, HNRNPA2B1, HNRNPH1, RBMX, EIF4A3, MTREX, HNRNPA3, HNRNPM, HNRNPF, MAGOH, HNRNPK, SNRPE, SNRPF, SNRPG, LSM3, SNRPD1, SNRPD2, SNRPD3, HNRNPU, U2AF1, SRSF1, SF3A3, SF3B2, PRP4K, SNW1, FRG1, DHX8, EFTUD2, SF3B3, SF3A2, SF3A1, ZCCHC8, PRPF8, CWC27, ALYREF, SRRM1, CACTIN, DHX38, PPWD1, ESS2, SNRNP40, CDC5L, GPATCH1, WDR83, DDX23, CRNKL1, PPIL3, PNN, DHX35, CWC22, XAB2, RBM22, CWC15, TFIP11, DDX41, RALY, ISY1, PRPF19, PPIE, SRRM2, LSM2, PPIL1, RBM8A [CORUM, Compleat; PMID 11991638]
44. HT_SC_Cluster1: TCERG1, LSM1, DHX15, PRPF4, SART1, PRPF3, PLRG1, HTATSF1, CDC40, PRPF40A, SF3B1, SNRNP200, PRPF6, LUC7L3, CD2BP2, LSM8, SYF2, SNRPB2, SNRNP70, SNRPA, SNRPC, SNRPA1, SNRPB, DDX6, TIA1, BUD31, SNRPE, SNRPF, SNRPG, LSM3, LSM6, SNRPD1, SNRPD2, SNRPD3, SNRPN, TXNL4A, TIAL1, NCBP1, SFSWAP, SF3A3, SF3B2, SNW1, SART3, EFTUD2, SF3B3, SF3B4, SF3A2, SF3A1, DDB1, SNRNP35, PABPC1L2A x2, WDR38, PCID2, C6orf52, PRPF38B, TCERG1L, WDR25, SDE2, PRPF40B, PRPF8, RSRC2, PATL1, PRPF39, MAPK1IP1L, DQX1, PRPF31, ZMAT2, CDC5L, DDX23, CRNKL1, DNAJC5, CWC22, XAB2, LUC7L, DNAJC17, RBM22, TXNL4B, TRNAU1AP, TFIP11, LSM7, DNAJC12, ISY1 x2, PRPF19, AAR2, LSM2, LUC7L2, LSM5, LSM4 [Compleat]
45. Spliceosome: IGF2BP3, DDX3X, TCERG1, U2SURP, PPM1G, DHX15, PRPF4, SART1, PRPF3, PPIH, PLRG1, ZNF207, HTATSF1, NUDT21, DHX16, AQR, CDC40, PRPF40A, SF3B1, SNRNP200, BCAS2, DNAJC8, SMNDC1, PRPF6, LUC7L3, SLU7, CD2BP2, SYF2, SNRPB2, SNRNP70, SNRPA, SNRPC, SNRPA1, PABPC1, SNRPB, DDX5, U2AF2, EIF4A3, BUD31, MTREX, RBM25, NCBP2, MFAP1, SNU13, MAGOH, SNRPE, SNRPF, SNRPG, LSM3, LSM6, SNRPD1, SNRPD2, SNRPD3, TRA2B, TXNL4A, SRSF3, U2AF1, SRSF2, SRSF11, SRSF1, SRSF4, DHX9, NCBP1, SF3A3, IK, SRSF9, SRSF5, SRSF6, PPIL2, SF3B2, PRP4K, SNW1, THOC5, DDX39B, CIRBP, RBM39, DHX8, WTAP, EFTUD2, RNPS1, SF3B3, SF3B4, SF3A2, SF3A1, SF1, SRSF7, CPSF6, SMU1, USP39, VIRMA, THOC7, PRPF8, DDX46, ALYREF, THOC6, SRRM1, THOC2, CACTIN, SNRNP27, PRPF31, CTNNBL1, DHX38, DDX17, PPWD1, ESS2, SNRNP40, THOC1, RBM17, THOC3, RBM15, SPEN, CDC5L, PRPF18, TRIR, BUD13, DDX23, SRRT, CRNKL1, PPIL3, MOV10, CWC22, XAB2, RBM22, CDK12, CWC15, TFIP11, PUF60, DDX41, LSM7, ACIN1, ISY1, PRPF19, PPIE, SRRM2, WBP11, LSM2, SF3B6, PPIL1, LSM4, PAXBP1, RBM8A, CFAP20 [Compleat; PMID 12226669]
46. Spliceosome: IGF2BP3, DDX3X, TCERG1, U2SURP, PPM1G, DHX15, PRPF4, SART1, PRPF3, PPIH, PLRG1, ZNF207, HTATSF1, NUDT21, DHX16, AQR, CDC40, PRPF40A, SF3B1, SNRNP200, BCAS2, DNAJC8, SMNDC1, PRPF6, LUC7L3, SLU7, CD2BP2, SYF2, SNRPB2, SNRNP70, SNRPA, SNRPC, SNRPA1, PABPC1, SNRPB, DDX5, U2AF2, EIF4A3, BUD31, MTREX, RBM25, NCBP2, MFAP1, SNU13, MAGOH, SNRPE, SNRPF, SNRPG, LSM3, LSM6, SNRPD1, SNRPD2, SNRPD3, TRA2B, TXNL4A, SRSF3, U2AF1, SRSF2, SRSF11, SRSF1, SRSF4, DHX9, NCBP1, SF3A3, IK, SRSF9, SRSF5, SRSF6, PPIL2, SF3B2, PRP4K, SNW1, THOC5, DDX39B, CIRBP, RBM39, DHX8, WTAP, EFTUD2, RNPS1, SF3B3, SF3B4, SF3A2, SF3A1, SF1, SRSF7, CPSF6, SMU1, Q4ZG51, USP39, VIRMA, THOC7, PRPF8, DDX46, ALYREF, THOC6, SRRM1, THOC2, CACTIN, SNRNP27, PRPF31, CTNNBL1, DHX38, DDX17, PPWD1, ESS2, SNRNP40, THOC1, RBM17, THOC3, RBM15, SPEN, CDC5L, PRPF18, TRIR, BUD13, DDX23, SRRT, CRNKL1, PPIL3, MOV10, CWC22, XAB2, RBM22, CDK12, CWC15, TFIP11, PUF60, DDX41, LSM7, ACIN1, ISY1, PRPF19, PPIE, SRRM2, WBP11, LSM2, SF3B6, PPIL1, LSM4, PAXBP1, RBM8A, CFAP20 [CORUM; PMID 12226669]